Curated chemical-gene interactions, Comparative Toxicogenomics Database
Organism: Gasterosteus aculeatus

The compound results in increased activity of protein:
- ESR1 (PMID 24689804)

The compound results in increased expression of mRNA:
- ESR1 (PMID 26032098)

Compound: bisphenol A (MeSH C006780)
